sodium arsenite (part 31 of 66)
Homo sapiens, Comparative Toxicogenomics Database, MeSH C017947

- [sodium arsenite results in increased abundance of Arsenic] which results in decreased expression of MGARP mRNA (PMID 39836092)
- sodium arsenite results in decreased expression of and affects the splicing of MGP mRNA (PMID 25879800)
- [Polystyrenes results in increased abundance of Microplastics] promotes the reaction [sodium arsenite results in increased expression of MGST1 mRNA] (PMID 38100851)
- [sodium arsenite results in increased abundance of arsenite] which results in increased expression of MGST1 mRNA (PMID 32076005)
- [[sodium arsenite results in increased abundance of Arsenic] co-treated with [manganese chloride results in increased abundance of Manganese]] results in decreased expression of MIB1 mRNA (PMID 39836092)
- [sodium arsenite results in increased abundance of Arsenic] which results in decreased expression of MIB1 mRNA (PMID 39836092)
- [[sodium arsenite results in increased abundance of Arsenic] co-treated with [manganese chloride results in increased abundance of Manganese]] results in decreased expression of MICAL1 mRNA (PMID 39836092)
- [[sodium arsenite results in increased abundance of Arsenic] co-treated with [manganese chloride results in increased abundance of Manganese]] results in decreased expression of MICAL3 mRNA (PMID 39836092)
- [sodium arsenite results in increased abundance of Arsenic] which results in decreased expression of MICAL3 mRNA (PMID 39836092)
- [sodium arsenite results in increased abundance of Arsenic] which results in decreased expression of MICALL1 mRNA (PMID 39836092)
- [sodium arsenite results in increased abundance of Arsenic] which results in decreased expression of MICALL2 mRNA (PMID 39836092)
- [sodium arsenite results in increased abundance of Arsenic] which results in increased expression of MICB mRNA (PMID 39836092)
- [sodium arsenite results in increased abundance of Arsenic] which results in decreased expression of MICU1 mRNA (PMID 39836092)
- [[sodium arsenite results in increased abundance of Arsenic] co-treated with [manganese chloride results in increased abundance of Manganese]] results in decreased expression of MID1 mRNA (PMID 39836092)
- [sodium arsenite results in increased abundance of Arsenic] which results in decreased expression of MID1 mRNA (PMID 39836092)
- [sodium arsenite results in increased abundance of Arsenic] which results in decreased expression of MID1IP1 mRNA (PMID 39836092)
- [sodium arsenite results in increased abundance of Arsenic] which results in decreased expression of MIDEAS mRNA (PMID 39836092)
- [sodium arsenite results in increased abundance of Arsenic] which results in decreased expression of MIEN1 mRNA (PMID 39836092)
- [sodium arsenite results in increased abundance of Arsenic] which results in decreased expression of MIER1 mRNA (PMID 39836092)
- [sodium arsenite results in increased abundance of Arsenic] which results in increased expression of MIF mRNA (PMID 39836092)
- [sodium arsenite results in increased abundance of Arsenic] which results in decreased expression of MIF4GD mRNA (PMID 39836092)
- [sodium arsenite results in increased abundance of Arsenic] which results in decreased expression of MINDY3 mRNA (PMID 39836092)
- [[sodium arsenite results in increased abundance of Arsenic] co-treated with [manganese chloride results in increased abundance of Manganese]] results in decreased expression of MINK1 mRNA (PMID 39836092)
- [sodium arsenite results in increased abundance of Arsenic] which results in decreased expression of MINK1 mRNA (PMID 39836092)
- [sodium arsenite results in increased abundance of Arsenic] which results in increased expression of MIPOL1 mRNA (PMID 39836092)
- [sodium arsenite co-treated with Tretinoin] results in increased expression of MIR101 (PMID 39571964)
- [sodium arsenite co-treated with Tretinoin] results in increased expression of MIR103A (PMID 39571964)
- [sodium arsenite co-treated with Tretinoin] results in increased expression of MIR124 (PMID 39571964)
- [sodium arsenite co-treated with Tretinoin] results in decreased expression of MIR126 (PMID 39571964)
- [sodium arsenite results in increased abundance of Arsenic] which results in increased expression of MIR126 mRNA (PMID 32006662)
- [sodium arsenite results in increased abundance of Arsenic] which results in increased expression of MIR129 mRNA (PMID 34952004)
- [sodium arsenite co-treated with Tretinoin] results in increased expression of MIR137 (PMID 39571964)
- [sodium arsenite co-treated with Tretinoin] results in decreased expression of MIR138 (PMID 39571964)
- [sodium arsenite co-treated with Tretinoin] results in decreased expression of MIR139 (PMID 39571964)
- [sodium arsenite co-treated with Tretinoin] results in increased expression of MIR143 (PMID 39571964)
- [sodium arsenite co-treated with Tretinoin] results in increased expression of MIR145 (PMID 39571964)
- [sodium arsenite co-treated with Tretinoin] results in decreased expression of MIR146B (PMID 39571964)
- MIR150 promotes the reaction [sodium arsenite results in decreased expression of SOCS1 protein] (PMID 38689138)
- MIR150 promotes the reaction [sodium arsenite results in increased expression of NLRP3 mRNA] (PMID 38689138)
- MIR150 promotes the reaction [sodium arsenite results in increased expression of NLRP3 protein] (PMID 38689138)
- MIR150 promotes the reaction [sodium arsenite results in increased expression of RELA protein] (PMID 38689138)
- [sodium arsenite co-treated with Tretinoin] results in increased expression of MIR153 (PMID 39571964)
- 3-(4-methylphenylsulfonyl)-2-propenenitrile inhibits the reaction [sodium arsenite results in increased expression of MIR155 mRNA] (PMID 29240254)
- MIR155 mRNA affects the reaction [sodium arsenite results in decreased expression of QKI mRNA] (PMID 29240254)
- MIR155 mRNA affects the reaction [sodium arsenite results in increased expression of POU5F1 mRNA] (PMID 29240254)
- MIR155 mRNA affects the reaction [sodium arsenite results in increased expression of POU5F1 protein] (PMID 29240254)
- MIR155 mRNA affects the reaction [sodium arsenite results in increased expression of SOX2 protein] (PMID 29240254)
- MIR155 mRNA affects the reaction [sodium arsenite results in increased expression of THY1 mRNA] (PMID 29240254)
- MIR155 mRNA affects the reaction [sodium arsenite results in increased expression of THY1 protein] (PMID 29240254)
- MIR155 mRNA inhibits the reaction [RELA protein affects the reaction [sodium arsenite results in increased expression of MIR155 mRNA]] (PMID 29240254)
- MIR155 mRNA inhibits the reaction [RELA protein affects the reaction [sodium arsenite results in increased expression of SOX2 protein]] (PMID 29240254)
- QKI protein affects the reaction [MIR155 mRNA affects the reaction [sodium arsenite results in increased expression of POU5F1 protein]] (PMID 29240254)
- QKI protein affects the reaction [MIR155 mRNA affects the reaction [sodium arsenite results in increased expression of SOX2 protein]] (PMID 29240254)
- QKI protein affects the reaction [MIR155 mRNA affects the reaction [sodium arsenite results in increased expression of THY1 protein]] (PMID 29240254)
- RELA protein affects the reaction [sodium arsenite results in increased expression of MIR155 mRNA] (PMID 29240254)
- [sodium arsenite co-treated with Tretinoin] results in increased expression of MIR15B (PMID 39571964)
- [sodium arsenite co-treated with Tretinoin] results in decreased expression of MIR16 (PMID 39571964)
- [sodium arsenite co-treated with Tretinoin] results in increased expression of MIR181A (PMID 39571964)
- MIR182 mRNA affects the susceptibility to sodium arsenite (PMID 30334557)
- [sodium arsenite co-treated with Tretinoin] results in increased expression of MIR185 (PMID 39571964)
- [sodium arsenite co-treated with Tretinoin] results in decreased expression of MIR186 (PMID 39571964)
- [sodium arsenite co-treated with Tretinoin] results in increased expression of MIR18A (PMID 39571964)
- MIR191 mRNA promotes the reaction [sodium arsenite results in increased expression of THY1 mRNA] (PMID 29277653)
- MIR191 mRNA promotes the reaction [sodium arsenite results in increased expression of WT1 protein] (PMID 29277653)
- [sodium arsenite co-treated with Tretinoin] results in increased expression of MIR199A (PMID 39571964)
- [sodium arsenite co-treated with Tretinoin] results in decreased expression of MIR19A (PMID 39571964)
- MIR200B protein affects the susceptibility to sodium arsenite (PMID 21292642)
- TP53 protein affects the reaction [sodium arsenite results in decreased expression of MIR200B mRNA] (PMID 21292642)
- [sodium arsenite co-treated with Tretinoin] results in decreased expression of MIR200C (PMID 39571964)
- TP53 protein affects the reaction [sodium arsenite results in decreased expression of MIR200C mRNA] (PMID 21292642)
- [sodium arsenite co-treated with Tretinoin] results in increased expression of MIR203A (PMID 39571964)
- TP53 protein affects the reaction [sodium arsenite results in decreased expression of MIR205 mRNA] (PMID 21292642)
- 3-(4-methylphenylsulfonyl)-2-propenenitrile inhibits the reaction [sodium arsenite results in increased expression of MIR21 mRNA] (PMID 35298964)
- MIR21 mRNA affects the reaction [sodium arsenite results in decreased expression of MTOR protein] (PMID 27107786)
- MIR21 mRNA affects the reaction [sodium arsenite results in decreased expression of PTEN protein] (PMID 27107786)
- MIR21 mRNA promotes the reaction [STAT3 protein promotes the reaction [sodium arsenite results in increased expression of VIM protein]] (PMID 26101800)
- PTEN protein affects the reaction [MIR21 mRNA affects the reaction [sodium arsenite results in decreased expression of MTOR protein]] (PMID 27107786)
- [sodium arsenite co-treated with Tretinoin] results in increased expression of MIR21 (PMID 39571964)
- [sodium arsenite results in increased abundance of arsenite] which results in increased expression of MIR21 mRNA (PMID 24004609)
- STAT3 protein affects the reaction [[sodium arsenite results in increased abundance of arsenite] which results in increased expression of MIR21 mRNA] (PMID 24004609)
- STAT3 protein promotes the reaction [sodium arsenite results in increased expression of MIR21 mRNA] (PMID 26101800)
- [sodium arsenite co-treated with Tretinoin] results in increased expression of MIR22 (PMID 39571964)
- [sodium arsenite co-treated with Tretinoin] results in increased expression of MIR221 (PMID 39571964)
- [sodium arsenite co-treated with Tretinoin] results in decreased expression of MIR222 (PMID 39571964)
- [sodium arsenite results in increased abundance of Arsenic] which results in increased expression of MIR222 mRNA (PMID 32006662)
- [sodium arsenite co-treated with Tretinoin] results in increased expression of MIR29A (PMID 39571964)
- [sodium arsenite co-treated with Tretinoin] results in increased expression of MIR29B (PMID 39571964)
- [sodium arsenite co-treated with Tretinoin] results in decreased expression of MIR29C (PMID 39571964)
- [sodium arsenite co-treated with Tretinoin] results in decreased expression of MIR30C (PMID 39571964)
- MIR31 mRNA inhibits the reaction [sodium arsenite results in increased expression of SATB2 protein] (PMID 29603397)
- [sodium arsenite co-treated with Tretinoin] results in increased expression of MIR338 (PMID 39571964)
- [sodium arsenite co-treated with Tretinoin] results in increased expression of MIR342 (PMID 39571964)
- [sodium arsenite co-treated with Tretinoin] results in increased expression of MIR34A (PMID 39571964)
- [sodium arsenite co-treated with Tretinoin] results in decreased expression of MIR34B (PMID 39571964)
- [sodium arsenite co-treated with Tretinoin] results in increased expression of MIR34C (PMID 39571964)
- MIR425 inhibits the reaction [[sodium arsenite results in increased abundance of Arsenic] which results in increased expression of NLRP3 protein] (PMID 38056122)
- MIR425 inhibits the reaction [[sodium arsenite results in increased abundance of Arsenic] which results in increased expression of RELA protein] (PMID 38056122)
- [sodium arsenite results in increased abundance of Arsenic] which results in decreased expression of MIR425 mRNA (PMID 38056122)
- MIR455 mRNA inhibits the reaction [sodium arsenite results in increased expression of VIM protein] (PMID 29216394)
- MIR455 mRNA inhibits the reaction [sodium arsenite results in increased expression of ZEB1 protein] (PMID 29216394)
- [sodium arsenite co-treated with Tretinoin] results in decreased expression of MIR487B (PMID 39571964)
- [sodium arsenite co-treated with Tretinoin] results in increased expression of MIR490 (PMID 39571964)
- [sodium arsenite co-treated with Tretinoin] results in increased expression of MIR494 (PMID 39571964)
- [sodium arsenite co-treated with Tretinoin] results in increased expression of MIR497 (PMID 39571964)
- [sodium arsenite co-treated with Tretinoin] results in increased expression of MIR503 (PMID 39571964)
- [sodium arsenite co-treated with Tretinoin] results in increased expression of MIR505 (PMID 39571964)
- [sodium arsenite co-treated with Tretinoin] results in increased expression of MIR543 (PMID 39571964)
- TP53 protein affects the reaction [sodium arsenite results in increased expression of MIR605 mRNA] (PMID 21292642)
- [sodium arsenite co-treated with Tretinoin] results in decreased expression of MIR664 (PMID 39571964)
- [sodium arsenite co-treated with Cadmium Chloride co-treated with chromic oxide co-treated with chromous chloride co-treated with lead acetate] results in decreased expression of MIR9-1HG mRNA (PMID 12634122)
- sodium arsenite inhibits the reaction [SFPQ protein binds to MIR92B mRNA] (PMID 32066060)
- [sodium arsenite co-treated with Tretinoin] results in increased expression of MIRLET7A (PMID 39571964)
- [sodium arsenite co-treated with Tretinoin] results in increased expression of MIRLET7E (PMID 39571964)
- [sodium arsenite co-treated with Tretinoin] results in increased expression of MIRLET7I (PMID 39571964)
- [sodium arsenite results in increased abundance of Arsenic] which results in increased expression of MIS18A mRNA (PMID 39836092)
- [sodium arsenite results in increased abundance of Arsenic] which results in increased expression of MITD1 mRNA (PMID 39836092)
- [[sodium arsenite results in increased abundance of Arsenic] co-treated with [manganese chloride results in increased abundance of Manganese]] results in decreased expression of MITF mRNA (PMID 39836092)
- [sodium arsenite results in increased abundance of Arsenic] which results in decreased expression of MITF mRNA (PMID 39836092)
- [[sodium arsenite results in increased abundance of Arsenic] co-treated with [manganese chloride results in increased abundance of Manganese]] results in increased expression of MIX23 mRNA (PMID 39836092)
- [sodium arsenite results in increased abundance of Arsenic] which results in increased expression of MIX23 mRNA (PMID 39836092)
- [[sodium arsenite results in increased abundance of Arsenic] co-treated with [manganese chloride results in increased abundance of Manganese]] results in decreased expression of MKI67 mRNA (PMID 39836092)
- [sodium arsenite results in increased abundance of Arsenic] which results in decreased expression of MKI67 mRNA (PMID 39836092)
- [[sodium arsenite results in increased abundance of Arsenic] co-treated with [manganese chloride results in increased abundance of Manganese]] results in increased expression of MKNK2 mRNA (PMID 39836092)
- [sodium arsenite results in increased abundance of Arsenic] which results in increased expression of MKNK2 mRNA (PMID 39836092)
- sodium arsenite results in decreased expression of and affects the splicing of MKX mRNA (PMID 25879800)
- [[sodium arsenite results in increased abundance of Arsenic] co-treated with [manganese chloride results in increased abundance of Manganese]] results in decreased expression of MKX mRNA (PMID 39836092)
- [sodium arsenite results in increased abundance of Arsenic] which results in decreased expression of MKX mRNA (PMID 39836092)
- [sodium arsenite results in increased abundance of Arsenic] which results in increased expression of MLF1 mRNA (PMID 39836092)
- Acetylcysteine inhibits the reaction [sodium arsenite affects the expression of MLH1 protein] (PMID 28690196)
- [Estradiol co-treated with sodium arsenite] results in decreased expression of MLH1 mRNA (PMID 23804311)
- [sodium arsenite co-treated with Estradiol] results in decreased expression of MLH1 protein (PMID 23804311)
- [sodium arsenite co-treated with Estradiol] results in increased methylation of MLH1 promoter (PMID 23804311)
- [[sodium arsenite results in increased abundance of Arsenic] co-treated with [manganese chloride results in increased abundance of Manganese]] results in increased expression of MLLT1 mRNA (PMID 39836092)
- [sodium arsenite results in increased abundance of Arsenic] which results in increased expression of MLLT1 mRNA (PMID 39836092)
- [[sodium arsenite results in increased abundance of Arsenic] co-treated with [manganese chloride results in increased abundance of Manganese]] results in increased expression of MLLT11 mRNA (PMID 39836092)
- [sodium arsenite results in increased abundance of Arsenic] which results in increased expression of MLLT11 mRNA (PMID 39836092)
- [sodium arsenite results in increased abundance of Arsenic] which results in decreased expression of MLST8 mRNA (PMID 39836092)
- [sodium arsenite results in increased abundance of Arsenic] which results in decreased expression of MLXIP mRNA (PMID 39836092)
- [sodium arsenite results in increased abundance of Arsenic] which results in increased expression of MLXIP mRNA (PMID 39836092)
- [[sodium arsenite results in increased abundance of Arsenic] co-treated with [manganese chloride results in increased abundance of Manganese]] results in decreased expression of MMAB mRNA (PMID 39836092)
- [sodium arsenite results in increased abundance of Arsenic] which results in decreased expression of MMAB mRNA (PMID 39836092)
- [sodium arsenite results in increased abundance of Arsenic] which results in increased expression of MMACHC mRNA (PMID 39836092)
- [[sodium arsenite results in increased abundance of Arsenic] co-treated with [manganese chloride results in increased abundance of Manganese]] results in increased expression of MMP1 mRNA (PMID 39836092)
- [sodium arsenite results in increased abundance of Arsenic] which results in increased expression of MMP1 mRNA (PMID 39836092)
- Matrix Metalloproteinase Inhibitors inhibits the reaction [sodium arsenite results in increased expression of MMP14 protein] (PMID 24816914)
- [[sodium arsenite results in increased abundance of Arsenic] co-treated with [manganese chloride results in increased abundance of Manganese]] results in decreased expression of MMP16 mRNA (PMID 39836092)
- [sodium arsenite results in increased abundance of Arsenic] which results in decreased expression of MMP16 mRNA (PMID 39836092)
- Decitabine inhibits the reaction [sodium arsenite results in increased expression of MMP2 mRNA] (PMID 21167264)
- Decitabine inhibits the reaction [sodium arsenite results in increased expression of MMP2 protein] (PMID 21167264)
- Folic Acid inhibits the reaction [sodium arsenite results in decreased expression of MMP2 protein] (PMID 37682722)
- Letrozole inhibits the reaction [sodium arsenite results in increased activity of and results in increased secretion of MMP2 protein] (PMID 24068038)
- S-Adenosylmethionine inhibits the reaction [sodium arsenite results in decreased expression of MMP2 protein] (PMID 37682722)
- [sodium arsenite results in increased abundance of Arsenic] which results in increased expression of MMP2 protein (PMID 39818140)
- sodium arsenite results in increased activity of and results in increased secretion of MMP2 protein (PMID 24068038)
- U 0126 inhibits the reaction [sodium arsenite results in increased expression of MMP2 mRNA] (PMID 21167264)
- U 0126 inhibits the reaction [sodium arsenite results in increased expression of MMP2 protein] (PMID 21167264)
- epigallocatechin gallate inhibits the reaction [sodium arsenite results in increased expression of MMP3 protein] (PMID 38146662)
- [sodium arsenite co-treated with lead acetate] results in increased expression of MMP3 protein (PMID 38072110)
- 2-(2-amino-3-methoxyphenyl)-4H-1-benzopyran-4-one inhibits the reaction [sodium arsenite results in increased secretion of MMP9 protein] (PMID 15504454)
- 4-(4-fluorophenyl)-2-(4-hydroxyphenyl)-5-(4-pyridyl)imidazole inhibits the reaction [sodium arsenite results in increased secretion of MMP9 protein] (PMID 15504454)
- Decitabine inhibits the reaction [sodium arsenite results in increased expression of MMP9 mRNA] (PMID 21167264)
- Decitabine inhibits the reaction [sodium arsenite results in increased expression of MMP9 protein] (PMID 21167264)
- Letrozole inhibits the reaction [sodium arsenite results in increased activity of and results in increased secretion of MMP9 protein] (PMID 24068038)
- monoisoamyl-2,3-dimercaptosuccinate inhibits the reaction [sodium arsenite results in increased expression of MMP9 mRNA] (PMID 32474354)
- monoisoamyl-2,3-dimercaptosuccinate inhibits the reaction [sodium arsenite results in increased expression of MMP9 protein] (PMID 32474354)
- RTKI cpd inhibits the reaction [sodium arsenite results in increased secretion of MMP9 protein] (PMID 15504454)
- [[sodium arsenite results in increased abundance of Arsenic] which co-treated with 2,2',4,4'-tetrabromodiphenyl ether] results in increased expression of MMP9 mRNA (PMID 39922519)
- [sodium arsenite results in increased abundance of Arsenic] which results in increased expression of MMP9 protein (PMID 39818140)
- sodium arsenite results in increased activity of and results in increased secretion of MMP9 protein (PMID 24068038)
- sodium arsenite results in increased secretion of and results in increased activity of MMP9 protein (PMID 18572023)
- U 0126 inhibits the reaction [sodium arsenite results in increased expression of MMP9 mRNA] (PMID 21167264)
- U 0126 inhibits the reaction [sodium arsenite results in increased expression of MMP9 protein] (PMID 21167264)
- U 0126 inhibits the reaction [sodium arsenite results in increased secretion of MMP9 protein] (PMID 15504454)
- [[sodium arsenite results in increased abundance of Arsenic] co-treated with [manganese chloride results in increased abundance of Manganese]] results in decreased expression of MMS19 mRNA (PMID 39836092)
- [sodium arsenite results in increased abundance of Arsenic] which results in decreased expression of MMS19 mRNA (PMID 39836092)
- [[sodium arsenite results in increased abundance of Arsenic] co-treated with [manganese chloride results in increased abundance of Manganese]] results in decreased expression of MN1 mRNA (PMID 39836092)
- [sodium arsenite results in increased abundance of Arsenic] which results in decreased expression of MN1 mRNA (PMID 39836092)
- [sodium arsenite results in increased abundance of Arsenic] which results in decreased expression of MND1 mRNA (PMID 39836092)
- [sodium arsenite results in increased abundance of Arsenic] which results in increased expression of MNT mRNA (PMID 39836092)
- [[sodium arsenite results in increased abundance of Arsenic] co-treated with [manganese chloride results in increased abundance of Manganese]] results in increased expression of MOB2 mRNA (PMID 39836092)
- [sodium arsenite results in increased abundance of Arsenic] which results in increased expression of MOB3A mRNA (PMID 39836092)
- [sodium arsenite results in increased abundance of Arsenic] which results in increased expression of MOCOS mRNA (PMID 39836092)
- [sodium arsenite results in increased abundance of Arsenic] which results in decreased expression of MOGS mRNA (PMID 39836092)
- [[sodium arsenite results in increased abundance of Arsenic] co-treated with [manganese chloride results in increased abundance of Manganese]] results in increased expression of MORC2 mRNA (PMID 39836092)
- [sodium arsenite results in increased abundance of Arsenic] which results in increased expression of MORC2 mRNA (PMID 39836092)
- [[sodium arsenite results in increased abundance of Arsenic] co-treated with [manganese chloride results in increased abundance of Manganese]] results in increased expression of MORC4 mRNA (PMID 39836092)
- [sodium arsenite results in increased abundance of Arsenic] which results in increased expression of MORC4 mRNA (PMID 39836092)
- [[sodium arsenite results in increased abundance of Arsenic] co-treated with [manganese chloride results in increased abundance of Manganese]] results in increased expression of MORF4L2 mRNA (PMID 39836092)
- [[sodium arsenite results in increased abundance of Arsenic] co-treated with [manganese chloride results in increased abundance of Manganese]] results in decreased expression of MORN1 mRNA (PMID 39836092)
- [sodium arsenite results in increased abundance of Arsenic] which results in decreased expression of MORN1 mRNA (PMID 39836092)
- [sodium arsenite results in increased abundance of Arsenic] which results in increased expression of MORN2 mRNA (PMID 39836092)
- [sodium arsenite results in increased abundance of Arsenic] which results in increased expression of MOSPD2 mRNA (PMID 39836092)
- [[sodium arsenite results in increased abundance of Arsenic] co-treated with [manganese chloride results in increased abundance of Manganese]] results in decreased expression of MOXD1 mRNA (PMID 39836092)
- [sodium arsenite results in increased abundance of Arsenic] which results in decreased expression of MOXD1 mRNA (PMID 39836092)
- [[sodium arsenite results in increased abundance of Arsenic] co-treated with [manganese chloride results in increased abundance of Manganese]] results in increased expression of MPC1 mRNA (PMID 39836092)
- [sodium arsenite results in increased abundance of Arsenic] which results in increased expression of MPC1 mRNA (PMID 39836092)
- [sodium arsenite results in increased abundance of Arsenic] which results in increased expression of MPDU1 mRNA (PMID 39836092)
- [[sodium arsenite results in increased abundance of Arsenic] co-treated with [manganese chloride results in increased abundance of Manganese]] results in decreased expression of MPDZ mRNA (PMID 39836092)
- [sodium arsenite results in increased abundance of Arsenic] which results in decreased expression of MPDZ mRNA (PMID 39836092)
- BIX 01294 inhibits the reaction [[sodium arsenite results in increased abundance of Arsenic] which results in decreased expression of MPG mRNA] (PMID 33378118)
- BIX 01294 inhibits the reaction [[sodium arsenite results in increased abundance of Arsenic] which results in decreased expression of MPG protein] (PMID 33378118)
- Ginkgo biloba extract inhibits the reaction [[sodium arsenite results in increased abundance of Arsenic] which results in decreased expression of MPG mRNA] (PMID 33378118)
- Ginkgo biloba extract inhibits the reaction [[sodium arsenite results in increased abundance of Arsenic] which results in decreased expression of MPG protein] (PMID 33378118)
- [sodium arsenite results in increased abundance of Arsenic] which results in decreased expression of MPG mRNA (PMID 33378118)
- [sodium arsenite results in increased abundance of Arsenic] which results in decreased expression of MPG protein (PMID 33378118)
- [sodium arsenite results in increased abundance of Arsenic] which results in increased expression of MPHOSPH10 mRNA (PMID 39836092)
- [[sodium arsenite results in increased abundance of Arsenic] co-treated with [manganese chloride results in increased abundance of Manganese]] results in increased expression of MPHOSPH6 mRNA (PMID 39836092)
- [sodium arsenite results in increased abundance of Arsenic] which results in decreased expression of MPHOSPH8 mRNA (PMID 39836092)
- [[sodium arsenite results in increased abundance of Arsenic] co-treated with [manganese chloride results in increased abundance of Manganese]] results in decreased expression of MPHOSPH9 mRNA (PMID 39836092)
- [sodium arsenite results in increased abundance of Arsenic] which results in decreased expression of MPHOSPH9 mRNA (PMID 39836092)
- [sodium arsenite results in increased abundance of Arsenic] which results in decreased expression of MPI mRNA (PMID 39836092)
- [sodium arsenite results in increased abundance of Arsenic] which results in increased expression of MPLKIP mRNA (PMID 39836092)
- [sodium arsenite results in increased abundance of Arsenic] which results in decreased expression of MPP7 mRNA (PMID 39836092)
- [sodium arsenite results in increased abundance of Arsenic] which results in decreased expression of MPRIP mRNA (PMID 39836092)
- [[sodium arsenite results in increased abundance of Arsenic] co-treated with [manganese chloride results in increased abundance of Manganese]] results in decreased expression of MPV17 mRNA (PMID 39836092)
- [sodium arsenite results in increased abundance of Arsenic] which results in decreased expression of MPV17 mRNA (PMID 39836092)
- 4-((3-bromophenyl)amino)-6,7-dimethoxyquinazoline inhibits the reaction [sodium arsenite results in increased activity of MRAS protein] (PMID 11943669)
- [[sodium arsenite results in increased abundance of Arsenic] co-treated with [manganese chloride results in increased abundance of Manganese]] results in decreased expression of MRC2 mRNA (PMID 39836092)
- [sodium arsenite results in increased abundance of Arsenic] which results in decreased expression of MRC2 mRNA (PMID 39836092)
- [sodium arsenite results in increased abundance of Arsenic] which results in decreased expression of MRE11 protein (PMID 35513056)
- [sodium arsenite results in increased abundance of Arsenic] which results in increased expression of MRGBP mRNA (PMID 39836092)
- [sodium arsenite results in increased abundance of Arsenic] which results in increased expression of MRGPRF mRNA (PMID 39836092)
